Organism: Photobacterium profundum (strain SS9)

Sub-pathway: S-methyl-5-thio-alpha-D-ribose 1-phosphate from S-methyl-5'-thioadenosine (hydrolase route)
Step 1 of 2: 5'-methylthioadenosine/S-adenosylhomocysteine nucleosidase, gene mtnN (PBPRA0538), UniProt Q6LUR4, EC 3.2.2.9
  S-adenosyl-L-homocysteine + H2O = S-(5-deoxy-D-ribos-5-yl)-L-homocysteine + adenine [RHEA:17805]
  S-methyl-5'-thioadenosine + H2O = 5-(methylsulfanyl)-D-ribose + adenine [RHEA:13617]
  5'-deoxyadenosine + H2O => 5-deoxy-D-ribose + adenine [RHEA:29859]
  Evidence for the pathway: by sequence model

Pathway: L-methionine biosynthesis via salvage pathway (amino-acid biosynthesis) in Photobacterium profundum (strain SS9).
